Curated chemical-gene interactions, Comparative Toxicogenomics Database
Organism: Callithrix jacchus

The compound results in increased expression of mRNA:
- CYP1A2 (PMID 9364010)

Compound: Methylcholanthrene (MeSH D008748)
